MNXR146995: secondary_alcohol:NAD+ oxidoreductase

Reaction: NADH + H(+) + Ketone = a secondary alcohol + NAD(+)
Mass and charge balanced.
Compounds:
- NADH (MNXM10; chebi:57945), C21H27N7O14P2, charge -2, SMILES NC(=O)C1=CN([C@@H]2O[C@H](COP(=O)([O-])OP(=O)([O-])OC[C@H]3O[C@@H](N4C=NC5=C4N=CN=C5N)[C@H](O)[C@@H]3O)[C@@H](O)[C@H]2O)C=CC1
- H(+) (MNXM1; mnx:PROTON), H, charge 1, SMILES [H+]
- Ketone (MNXM736418; keggC:C01450), CO*2, charge 0, SMILES [*]C([*])=O
- a secondary alcohol (MNXM728684; chebi:35681), CH2O*2, charge 0, SMILES [*]C([*])O
- NAD(+) (MNXM8; chebi:57540), C21H26N7O14P2, charge -1, SMILES NC(=O)C1=CC=C[N+]([C@@H]2O[C@H](COP(=O)([O-])OP(=O)([O-])OC[C@H]3O[C@@H](N4C=NC5=C4N=CN=C5N)[C@H](O)[C@@H]3O)[C@@H](O)[C@H]2O)=C1
EC numbers: 1.1.1.1 (alcohol dehydrogenase)

The same reaction in each source database:
- KEGG R00624 (secondary_alcohol:NAD+ oxidoreductase): Secondary alcohol + NAD+ <=> Ketone + NADH + H+
